Mammary cancer-associated fibroblasts
Organism: Homo sapiens
Source: Exocarta, tissue

Members (4):
CD63, CD81, CD9, SDCBP